Reaction: 1,2-Diacyl-sn-glycerol(16:0/20:5(5Z,8Z,11Z,14Z,17Z)) (MNXM1091517) + Phosphatidylethanolamine(18:0/20:5(5Z,8Z,11Z,14Z,17Z)) (MNXM1093873) = Triacylglycerol (16:0/20:5(5Z,8Z,11Z,14Z,17Z)/20:5(5Z,8Z,11Z,14Z,17Z)) (MNXM1094184) + 1-octadecanoyl-sn-glycero-3-phosphoethanolamine (MNXM722840)
Not balanced or not checked.

The same reaction in each source database:
- BiGG: 1-Acyl-sn-glycero-3-phosphoethanolamine (n-C18:0) + Triacylglycerol (16:0/20:5(5Z,8Z,11Z,14Z,17Z)/20:5(5Z,8Z,11Z,14Z,17Z)) = 1,2-Diacyl-sn-glycerol(16:0/20:5(5Z,8Z,11Z,14Z,17Z)) + Phosphatidylethanolamine(18:0/20:5(5Z,8Z,11Z,14Z,17Z))

Names: Phospholipid: diacylglycerol acyltransferase (16:0/20:5(5Z,8Z,11Z,14Z,17Z)/20:5(5Z,8Z,11Z,14Z,17Z))

Source identifiers: BiGG PLDAGAT_PALM_EPA_EPA_PE_12_c
MetaNetX MNXR161926
